Organism: Polaromonas sp. (strain JS666 / ATCC BAA-500)

Sub-pathway: CoA from (R)-pantothenate
Step 1 of 5: Type III pantothenate kinase, gene coaX (Bpro_4044), UniProt Q124V5, EC 2.7.1.33
  (R)-pantothenate + ATP = (R)-4'-phosphopantothenate + ADP + H(+) [RHEA:16373]
  Cofactors: NH4(+), K(+)
  Location: Cytoplasm
  Evidence for the pathway: by sequence model

Pathway: coenzyme A biosynthesis (cofactor biosynthesis) in Polaromonas sp. (strain JS666 / ATCC BAA-500).
